C1b-C4a:N1a+*-*+O4a:C1b-C1b
KEGG reaction class RC00062 (atom-type changes at the reaction centre, the different atoms and the matched atoms)

Substrate-product pairs
L-Aspartate 4-semialdehyde / L-2,4-Diaminobutanoate
N-Acetylornithine / N-Acetyl-L-glutamate 5-semialdehyde
Phosphonoacetaldehyde / 2-Aminoethylphosphonate
Succinate semialdehyde / 4-Aminobutanoate
5-Aminopentanoate / 5-Oxopentanoate
gamma-L-Glutamylputrescine / gamma-Glutamyl-gamma-aminobutyraldehyde
L-Ornithine / L-Glutamate 5-semialdehyde
Ethanolamine / Glycolaldehyde
3-Methoxy-4-hydroxyphenylacetaldehyde / 3-Methoxytyramine
alpha,omega-Diamine / omega-Aminoaldehyde
L-Lysine / L-2-Aminoadipate 6-semialdehyde
LysW-gamma-L-alpha-aminoadipate 6-semialdehyde / LysW-gamma-L-lysine
(2R,3R)-3-Methylornithinyl-N6-lysine / (2R,3R)-3-Methylglutamyl-5-semialdehyde-N6-lysine
Taurine / Sulfoacetaldehyde
N2-Succinyl-L-ornithine / N-Succinyl-L-glutamate 5-semialdehyde
N-Acetylputrescine / N4-Acetylaminobutanal
Dopamine / 3,4-Dihydroxyphenylacetaldehyde
beta-Alanine / 3-Oxopropanoate
N-Methylhistamine / Methylimidazole acetaldehyde
LysW-L-glutamate 5-semialdehyde / LysW-L-ornithine
Histamine / Imidazole-4-acetaldehyde
Putrescine / 4-Aminobutyraldehyde
6-Aminohexanoate / Adipate semialdehyde
1,3-Diaminopropane / 3-Aminopropanal
N-Methylputrescine / 4-Methylaminobutanal
Tryptamine / Indole-3-acetaldehyde
Cadaverine / 5-Aminopentanal
Serotonin / 5-Hydroxyindoleacetaldehyde
Tyramine / 4-Hydroxyphenylacetaldehyde

Reactions
L-Glutamate + L-Aspartate 4-semialdehyde <=> 2-Oxoglutarate + L-2,4-Diaminobutanoate (R06977)
N-Acetylornithine + 2-Oxoglutarate <=> N-Acetyl-L-glutamate 5-semialdehyde + L-Glutamate (R02283)
2-Aminoethylphosphonate + Oxygen + H2O <=> Phosphonoacetaldehyde + Ammonia + Hydrogen peroxide (R13389)
4-Aminobutanoate + Glyoxylate <=> Succinate semialdehyde + Glycine (R10179)
5-Aminopentanoate + 2-Oxoglutarate <=> 5-Oxopentanoate + L-Glutamate (R02274)
4-Aminobutanoate + Pyruvate <=> Succinate semialdehyde + L-Alanine (R10178)
gamma-L-Glutamylputrescine + H2O + Oxygen <=> gamma-Glutamyl-gamma-aminobutyraldehyde + Ammonia + Hydrogen peroxide (R07415)
L-Ornithine + 2-Oxo acid <=> L-Glutamate 5-semialdehyde + L-Amino acid (R01343)
2-Aminoethylphosphonate + Pyruvate <=> Phosphonoacetaldehyde + L-Alanine (R04152)
Ethanolamine + H2O + Oxygen <=> Glycolaldehyde + Ammonia + Hydrogen peroxide (R01469)
3-Methoxytyramine + H2O + Oxygen <=> 3-Methoxy-4-hydroxyphenylacetaldehyde + Hydrogen peroxide + Ammonia (R04890)
alpha,omega-Diamine + 2-Oxoglutarate <=> omega-Aminoaldehyde + L-Glutamate (R07275)
L-Lysine + Oxygen + H2O <=> L-2-Aminoadipate 6-semialdehyde + Hydrogen peroxide + Ammonia (R07598)
LysW-gamma-L-alpha-aminoadipate 6-semialdehyde + L-Glutamate <=> LysW-gamma-L-lysine + 2-Oxoglutarate (R09778)
(2R,3R)-3-Methylornithinyl-N6-lysine + NAD+ + H2O <=> (2R,3R)-3-Methylglutamyl-5-semialdehyde-N6-lysine + Ammonia + NADH + H+ (R10012)
Taurine + H2O + Acceptor <=> Sulfoacetaldehyde + Ammonia + Reduced acceptor (R07167)
N2-Succinyl-L-ornithine + 2-Oxoglutarate <=> N-Succinyl-L-glutamate 5-semialdehyde + L-Glutamate (R04217)
N-Acetylputrescine + H2O + Oxygen <=> N4-Acetylaminobutanal + Ammonia + Hydrogen peroxide (R04025)
L-Ornithine + 2-Oxoglutarate <=> L-Glutamate 5-semialdehyde + L-Glutamate (R00667)
Dopamine + H2O + Oxygen <=> 3,4-Dihydroxyphenylacetaldehyde + Ammonia + Hydrogen peroxide (R04300)
beta-Alanine + 2-Oxoglutarate <=> 3-Oxopropanoate + L-Glutamate (R00908)
4-Aminobutanoate + 2-Oxoglutarate <=> Succinate semialdehyde + L-Glutamate (R01648)
N-Methylhistamine + H2O + Oxygen <=> Methylimidazole acetaldehyde + Ammonia + Hydrogen peroxide (R04674)
LysW-L-glutamate 5-semialdehyde + L-Glutamate <=> LysW-L-ornithine + 2-Oxoglutarate (R10932)
Histamine + Oxygen + H2O <=> Imidazole-4-acetaldehyde + Ammonia + Hydrogen peroxide (R02150)
L-Lysine + 2-Oxoglutarate <=> L-2-Aminoadipate 6-semialdehyde + L-Glutamate (R00457)
L-Lysine + 8-Amino-7-oxononanoate <=> L-2-Aminoadipate 6-semialdehyde + 7,8-Diaminononanoate (R10699)
Taurine + H2O + 2 Ferricytochrome c <=> Sulfoacetaldehyde + Ammonia + 2 Ferrocytochrome c + 2 H+ (R01685)
Taurine + 2-Oxoglutarate <=> Sulfoacetaldehyde + L-Glutamate (R01684)
Putrescine + Pyruvate <=> 4-Aminobutyraldehyde + L-Alanine (R08714)
L-Lysine + NAD+ + H2O <=> L-2-Aminoadipate 6-semialdehyde + NADH + Ammonia + H+ (R00446)
6-Aminohexanoate + 2-Oxoglutarate <=> Adipate semialdehyde + L-Glutamate (R05507)
L-Lysine + Pyruvate <=> L-2-Aminoadipate 6-semialdehyde + L-Alanine (R00453)
1,3-Diaminopropane + Oxygen + H2O <=> 3-Aminopropanal + Ammonia + Hydrogen peroxide (R03139)
Putrescine + Oxygen + H2O <=> 4-Aminobutyraldehyde + Ammonia + Hydrogen peroxide (R01151)
N-Methylputrescine + Oxygen + H2O <=> 4-Methylaminobutanal + Hydrogen peroxide + Ammonia (R05334)
Tryptamine + H2O + Oxygen <=> Indole-3-acetaldehyde + Ammonia + Hydrogen peroxide (R02173)
Cadaverine + 2-Oxoglutarate <=> 5-Aminopentanal + L-Glutamate (R12214)
Serotonin + H2O + Oxygen <=> 5-Hydroxyindoleacetaldehyde + Ammonia + Hydrogen peroxide (R02908)
L-Alanine + 3-Oxopropanoate <=> Pyruvate + beta-Alanine (R00907)
L-2,4-Diaminobutanoate + Pyruvate <=> L-Aspartate 4-semialdehyde + L-Alanine (R02293)
Tyramine + H2O + Oxygen <=> 4-Hydroxyphenylacetaldehyde + Ammonia + Hydrogen peroxide (R02382)
Cadaverine + H2O + Oxygen <=> 5-Aminopentanal + Ammonia + Hydrogen peroxide (R06740)
Taurine + Pyruvate <=> Sulfoacetaldehyde + L-Alanine (R05652)
Putrescine + 2-Oxoglutarate <=> 4-Aminobutyraldehyde + L-Glutamate (R01155)
4-Hydroxy-3-methoxy-benzaldehyde + 4-Aminobutanoate <=> Vanillylamine + Succinate semialdehyde (R08461)

Pathways
Arginine biosynthesis (rn00220)
Alanine, aspartate and glutamate metabolism (rn00250)
Glycine, serine and threonine metabolism (rn00260)
Lysine biosynthesis (rn00300)
Lysine degradation (rn00310)
Arginine and proline metabolism (rn00330)
Histidine metabolism (rn00340)
Tyrosine metabolism (rn00350)
Phenylalanine metabolism (rn00360)
Tryptophan metabolism (rn00380)
beta-Alanine metabolism (rn00410)
Taurine and hypotaurine metabolism (rn00430)
Phosphonate and phosphinate metabolism (rn00440)
Propanoate metabolism (rn00640)
Butanoate metabolism (rn00650)
Sulfur metabolism (rn00920)
Caprolactam degradation (rn00930)
Isoquinoline alkaloid biosynthesis (rn00950)
Tropane, piperidine and pyridine alkaloid biosynthesis (rn00960)
Biosynthesis of various siderophores (rn00975)
Drug metabolism - cytochrome P450 (rn00982)
Metabolic pathways (rn01100)
Biosynthesis of secondary metabolites (rn01110)
Microbial metabolism in diverse environments (rn01120)
2-Oxocarboxylic acid metabolism (rn01210)
Biosynthesis of amino acids (rn01230)

Orthologs
monoamine oxidase [EC:1.4.3.4] (K00274)
primary-amine oxidase [EC:1.4.3.21] (K00276)
acetylornithine aminotransferase [EC:2.6.1.11] (K00818)
ornithine--oxo-acid transaminase [EC:2.6.1.13] (K00819)
acetylornithine/N-succinyldiaminopimelate aminotransferase [EC:2.6.1.11 2.6.1.17] (K00821)
beta-alanine--pyruvate transaminase [EC:2.6.1.18] (K00822)
4-aminobutyrate aminotransferase [EC:2.6.1.19] (K00823)
diaminobutyrate-2-oxoglutarate transaminase [EC:2.6.1.76] (K00836)
succinylornithine aminotransferase [EC:2.6.1.81] (K00840)
putrescine oxidase [EC:1.4.3.10] (K03343)
2-aminoethylphosphonate-pyruvate transaminase [EC:2.6.1.37] (K03430)
taurine-pyruvate aminotransferase [EC:2.6.1.77] (K03851)
L-lysine 6-transaminase [EC:2.6.1.36] (K03918)
[amino-group carrier protein]-gamma-(L-lysyl/L-ornithyl)-L-glutamate aminotransferase [EC:2.6.1.118 2.6.1.124] (K05830)
4-aminobutyrate aminotransferase / (S)-3-amino-2-methylpropionate transaminase / 5-aminovalerate transaminase [EC:2.6.1.19 2.6.1.22 2.6.1.48] (K07250)
taurine dehydrogenase small subunit [EC:1.4.2.-] (K07255)
taurine dehydrogenase large subunit [EC:1.4.2.-] (K07256)
putrescine aminotransferase [EC:2.6.1.82] (K09251)
gamma-glutamylputrescine oxidase [EC:1.4.3.-] (K09471)
diamine oxidase [EC:1.4.3.22] (K11182)
putrescine---pyruvate transaminase [EC:2.6.1.113] (K12256)
aralkylamine dehydrogenase light chain [EC:1.4.9.2] (K13371)
aralkylamine dehydrogenase heavy chain [EC:1.4.9.2] (K13372)
4-aminobutyrate aminotransferase / (S)-3-amino-2-methylpropionate transaminase [EC:2.6.1.19 2.6.1.22] (K13524)
5-aminovalerate/4-aminobutyrate aminotransferase [EC:2.6.1.48 2.6.1.19] (K14268)
taurine---2-oxoglutarate transaminase [EC:2.6.1.55] (K15372)
L-2,4-diaminobutyrate transaminase [EC:2.6.1.76] (K15785)
3-methylornithyl-N6-L-lysine dehydrogenase [EC:1.4.1.-] (K16182)
4-aminobutyrate---pyruvate transaminase [EC:2.6.1.96] (K16871)
lysine 6-dehydrogenase [EC:1.4.1.18] (K19064)
lysine---8-amino-7-oxononanoate aminotransferase [EC:2.6.1.105] (K19563)
tyramine oxidase subunit A [EC:1.4.3.-] (K25271)
tyramine oxidase subunit B [EC:1.4.3.-] (K25272)
beta-alanine---2-oxoglutarate transaminase [EC:2.6.1.120] (K25571)
2-(methylaminoethyl)phosphonate oxidase [EC:1.5.3.27] (K27877)
